Peptidoglycan recycling in Escherichia coli (strain ATCC 8739 / DSM 1576 / NBRC 3972 / NCIMB 8545 / WDCM 00012 / Crooks)

Class: Cell wall biogenesis

Member: Anhydro-N-acetylmuramic acid kinase, gene anmK (EcolC_1989), UniProt B1IQB4, EC 2.7.1.170
  1,6-anhydro-N-acetyl-beta-muramate + ATP + H2O = N-acetyl-D-muramate 6-phosphate + ADP + H(+) [RHEA:24952]
  Function: Catalyzes the specific phosphorylation of 1,6-anhydro-N-acetylmuramic acid (anhMurNAc) with the simultaneous cleavage of the 1,6-anhydro ring, generating MurNAc-6-P. Is required for the utilization of anhMurNAc either imported from the medium or derived from its own cell wall murein, and thus plays a role in cell wall recycling.
  Evidence for the pathway: by sequence model
Member: N-acetylmuramic acid 6-phosphate etherase, gene murQ (EcolC_1251), UniProt B1IX44, EC 4.2.1.126
  N-acetyl-D-muramate 6-phosphate + H2O = N-acetyl-D-glucosamine 6-phosphate + (R)-lactate [RHEA:26410]
  Function: Specifically catalyzes the cleavage of the D-lactyl ether substituent of MurNAc 6-phosphate, producing GlcNAc 6-phosphate and D-lactate. Together with AnmK, is also required for the utilization of anhydro-N-acetylmuramic acid (anhMurNAc) either imported from the medium or derived from its own cell wall murein, and thus plays a role in cell wall recycling.
  Evidence for the pathway: by sequence model
Member: N-acetyl-D-glucosamine kinase, gene nagK (EcolC_2482), UniProt B1IUE6, EC 2.7.1.59
  N-acetyl-D-glucosamine + ATP = N-acetyl-D-glucosamine 6-phosphate + ADP + H(+) [RHEA:17417]
  Evidence for the pathway: by sequence model
Member: Beta-hexosaminidase, gene nagZ (EcolC_2494), UniProt B1IUF8, EC 3.2.1.52
  Hydrolysis of terminal non-reducing N-acetyl-D-hexosamine residues in N-acetyl-beta-D-hexosaminides.
  Location: Cytoplasm
  Function: Plays a role in peptidoglycan recycling by cleaving the terminal beta-1,4-linked N-acetylglucosamine (GlcNAc) from peptide-linked peptidoglycan fragments, giving rise to free GlcNAc, anhydro-N-acetylmuramic acid and anhydro-N-acetylmuramic acid-linked peptides.
  Evidence for the pathway: by sequence model
